Organism: Homo sapiens
Source: CollecTRI2
Regulator class: DNA-binding transcription factor
Content: signed links from curated resources and from text mining of abstracts (ExTRI2); counts in brackets are statements of an increase or a decrease

Activated targets (6):
- GH1 (growth hormone 1): ExTRI2; PMID 25158991
- BMP4 (bone morphogenetic protein 4): ExTRI2; PMID 15232220
- HBA2 (hemoglobin subunit alpha 2): ExTRI2 (3 up, 0 down); PMID 15988015
- CYP11A1 (cytochrome P450 family 11 subfamily A member 1): ExTRI2, TRRUST (4 up, 0 down); PMID 18004979, 15471945, 19662162, 17594537
- CYP2A6 (cytochrome P450 family 2 subfamily A member 6): GEREDB; PMID 15716014
- GRHL1 (grainyhead like transcription factor 1): ExTRI2; PMID 18004979

Targets with no sign in the literature, given a positive sign by the database's default rules (3):
- EPX (eosinophil peroxidase): ExTRI2; PMID 8034708
- ACSM3 (acyl-CoA synthetase medium chain family member 3): ExTRI2; PMID 19384868
- CYP2D6 (cytochrome P450 family 2 subfamily D member 6 (gene/pseudogene)): ExTRI2; PMID 7623810

Regulator: UBP1 (upstream binding protein 1)
